iG2583_1286: Arginine and Proline Metabolism
Organism: Escherichia coli O55:H7 str. CB9615
41 reactions and 40 genes.

1. Adenosylmethionine decarboxylase (ADMDC), EC 4.1.1.50
   S-Adenosyl-L-methionine + H+ → S-Adenosylmethioninamine + CO2  (cytosol)
   Genes: speD
   Rhea 15982, 15983; KEGG R00178; MetaNetX MNXR95455

2. Aminopropylcadaverine synthase (APCS), EC 2.5.1.16
   1,5-Diaminopentane + S-Adenosylmethioninamine → 5-Methylthioadenosine + H+ + N-3-aminopropyl-1,5-diaminopentane  (cytosol)
   Genes: speE
   Rhea 33387, 33389; KEGG R08359; MetaNetX MNXR95867

3. Methylthioadenosine nucleosidase (MTAN), EC 3.2.2.9, 3.2.2.16
   5-Methylthioadenosine + H2O → 5-Methylthio-D-ribose + Adenine  (cytosol)
   Genes: mtn
   Rhea 13620, 13619; KEGG R01401; MetaNetX MNXR101744

4. Spermidine synthase (SPMS), EC 2.5.1.16
   S-Adenosylmethioninamine + Putrescine → 5-Methylthioadenosine + H+ + Spermidine  (cytosol)
   Genes: speE
   Rhea 12724, 12721; KEGG R01920; MetaNetX MNXR95860

5. Glutathionylspermidine synthetase (GSPMDS), EC 6.3.1.8, 6.3.1.9
   ATP + Reduced glutathione + Spermidine → ADP + Glutathionylspermidine + H+ + Phosphate  (cytosol)
   Genes: gsp
   Rhea 21272, 21273; KEGG R01917; MetaNetX MNXR100438

6. Glutathionylspermidine amidase (GSPMDA), EC 3.5.1.-, 3.5.1.78
   Glutathionylspermidine + H2O → Reduced glutathione + Spermidine  (cytosol)
   Genes: gsp
   Rhea 17175, 17173; KEGG R01918; MetaNetX MNXR100437

7. Spermidine acetyltransferase (SPMDAT1), EC 2.3.1.57
   Acetyl-CoA + Spermidine → N1-Acetylspermidine + CoA + H+  (cytosol)
   Genes: speG
   Rhea 28153, 28151; MetaNetX MNXR104491

8. Spermidine acetyltransferase (N8) (SPMDAT2), EC 2.6.1.29, 2.3.1.57
   Acetyl-CoA + Spermidine → CoA + H+ + N8-Acetylspermidine  (cytosol)
   Genes: speG
   Rhea 28272, 28273; MetaNetX MNXR104492

9. Acetylornithine deacetylase (ACODA), EC 3.5.1.16, 3.5.1.14
   N2-Acetyl-L-ornithine + H2O → Acetate + Ornithine  (cytosol)
   Genes: argE
   Rhea 15941, 15942; KEGG R00669; MetaNetX MNXR95377

10. Ornithine Decarboxylase (ORNDC), EC 4.1.1.17
   H+ + Ornithine → CO2 + Putrescine  (cytosol)
   Genes: speC
   Rhea 22964, 22967; KEGG R00670; MetaNetX MNXR102209

11. Putrescine Transaminase (PTRCTA), EC 2.6.1.29, 2.6.1.82
   2-Oxoglutarate + Putrescine → 4-Aminobutanal + L-Glutamate  (cytosol)
   Genes: ygjG
   Rhea 23817, 23819; KEGG R01155; MetaNetX MNXR103337

12. Aminobutyraldehyde dehydrogenase (ABUTD), EC 1.2.1.19, 1.2.1.3, 1.2.1.-
   4-Aminobutanal + H2O + NAD+ → 4-Aminobutanoate + 2 H+ + NADH  (cytosol)
   Genes: ydcW
   Rhea 19108, 19105; KEGG R02549; MetaNetX MNXR95191

13. 4-aminobutyrate transaminase (ABTA), EC 2.6.1.19
   4-Aminobutanoate + 2-Oxoglutarate → L-Glutamate + Succinic semialdehyde  (cytosol)
   Genes: gabT or puuE
   Rhea 23353, 23352; KEGG R01648; MetaNetX MNXR95186

14. N-acetylglutamate synthase (ACGS), EC 2.3.1.1
   Acetyl-CoA + L-Glutamate → N-Acetyl-L-glutamate + CoA + H+  (cytosol)
   Genes: argA
   Rhea 24295, 24292; KEGG R00259; MetaNetX MNXR95259

15. Acetylglutamate kinase (ACGK), EC 2.7.2.8
   N-Acetyl-L-glutamate + ATP → N-Acetyl-L-glutamyl 5-phosphate + ADP  (cytosol)
   Genes: argB
   Rhea 14632, 14631; KEGG R02649; MetaNetX MNXR95256

16. N-acetyl-g-glutamyl-phosphate reductase (AGPR), EC 1.2.1.38
   N-Acetyl-L-glutamate 5-semialdehyde + NADP+ + Phosphate ⇌ N-Acetyl-L-glutamyl 5-phosphate + H+ + NADPH  (cytosol)
   Genes: argC
   Rhea 21590, 21591; KEGG R03443; MetaNetX MNXR95530

17. Acetylornithine transaminase (ACOTA), EC 2.6.1.11
   N2-Acetyl-L-ornithine + 2-Oxoglutarate ⇌ N-Acetyl-L-glutamate 5-semialdehyde + L-Glutamate  (cytosol)
   Genes: astC or argD
   Rhea 18051, 18050; KEGG R02283; MetaNetX MNXR95388

18. N-acetylornithine deacetylase (NACODA)
   N-Acetyl-L-glutamate 5-semialdehyde + H2O → Acetate + L-Glutamate 5-semialdehyde  (cytosol)
   Genes: argE
   Rhea 30505, 30503; MetaNetX MNXR101860

19. L-glutamate 5-semialdehyde dehydratase (spontaneous) (G5SADs)
   L-Glutamate 5-semialdehyde → 1-Pyrroline-5-carboxylate + H2O + H+  (cytosol)
   Genes: none (spontaneous)
   Rhea 28237, 28234; KEGG R03314; MetaNetX MNXR99897

20. 1-pyrroline-5-carboxylate dehydrogenase (P5CD), EC 1.5.1.12, 1.2.1.88
   1-Pyrroline-5-carboxylate + 2 H2O + NAD+ → L-Glutamate + H+ + NADH  (cytosol)
   Genes: putA
   Rhea 16417, 16418; KEGG R00707; MetaNetX MNXR102301

21. Glutamate 5-kinase (GLU5K), EC 2.7.2.11
   ATP + L-Glutamate → ADP + L-Glutamate 5-phosphate  (cytosol)
   Genes: proB
   Rhea 14878, 14880; KEGG R00239; MetaNetX MNXR100277

22. Glutamate-5-semialdehyde dehydrogenase (G5SD), EC 1.2.1.41
   L-Glutamate 5-phosphate + H+ + NADPH → L-Glutamate 5-semialdehyde + NADP+ + Phosphate  (cytosol)
   Genes: proA
   Rhea 19541, 19543; KEGG R03313; MetaNetX MNXR99896

23. 2-keto-4-methylthiobutyrate transamination (UNK3), EC 2.6.1.57, 2.6.1.5
   2-keto-4-methylthiobutyrate + L-Glutamate → 2-Oxoglutarate + L-Methionine  (cytosol)
   Genes: tyrB
   Rhea 25799, 25797; KEGG R07396; MetaNetX MNXR95923

24. Succinylornithine transaminase (SOTA), EC 2.6.1.81
   2-Oxoglutarate + N2-Succinyl-L-ornithine → L-Glutamate + N2-Succinyl-L-glutamate 5-semialdehyde  (cytosol)
   Genes: astC
   Rhea 16954, 16953; KEGG R04217; MetaNetX MNXR104477

25. Succinylglutamic semialdehyde dehydrogenase (SGSAD), EC 1.2.1.71
   H2O + NAD+ + N2-Succinyl-L-glutamate 5-semialdehyde → 2 H+ + NADH + N2-Succinyl-L-glutamate  (cytosol)
   Genes: astD
   Rhea 10813, 10812; KEGG R05049; MetaNetX MNXR104368

26. Succinylglutamate desuccinylase (SGDS), EC 3.5.1.96
   H2O + N2-Succinyl-L-glutamate → L-Glutamate + Succinate  (cytosol)
   Genes: astE
   Rhea 15170, 15172; KEGG R00411; MetaNetX MNXR104362

27. Pyrroline-5-carboxylate reductase (P5CR), EC 1.5.1.2
   1-Pyrroline-5-carboxylate + 2 H+ + NADPH → NADP+ + L-Proline  (cytosol)
   Genes: proC
   Rhea 14111, 14112; KEGG R01251; MetaNetX MNXR102302

28. Proline dehydrogenase (PROD2), EC 1.5.-.-, 1.5.99.8
   FAD + L-Proline → 1-Pyrroline-5-carboxylate + FADH2 + H+  (cytosol)
   Genes: putA
   Rhea 26124, 26127; KEGG R10507; MetaNetX MNXR103187

29. Gamma-hydroxybutyrate dehydrogenase (NADH) (GHBDHx), EC 1.1.1.61
   H+ + NADH + Succinic semialdehyde ⇌ Gamma-hydroxybutyrate + NAD+  (cytosol)
   Genes: yihU
   Rhea 23948, 23950; KEGG R01644; MetaNetX MNXR100140

30. Succinate-semialdehyde dehydrogenase (NAD) (SSALx), EC 1.2.1.16, 1.2.1.24
   H2O + NAD+ + Succinic semialdehyde → 2 H+ + NADH + Succinate  (cytosol)
   Genes: yneI
   Rhea 13218, 13219; KEGG R00713; MetaNetX MNXR104540

31. Succinate-semialdehyde dehydrogenase (NADP) (SSALy), EC 1.2.1.79, 1.2.1.16
   H2O + NADP+ + Succinic semialdehyde → 2 H+ + NADPH + Succinate  (cytosol)
   Genes: gabD or yneI
   Rhea 13216, 13215; KEGG R00714; MetaNetX MNXR104541

32. Ornithine carbamoyltransferase (OCBT), EC 2.1.3.3
   Carbamoyl phosphate + Ornithine ⇌ L-Citrulline + H+ + Phosphate  (cytosol)
   Genes: argI
   Rhea 19514, 19516; KEGG R01398; MetaNetX MNXR102137

33. Argininosuccinate synthase (ARGSS), EC 6.3.4.5
   L-Aspartate + ATP + L-Citrulline → AMP + N(omega)-(L-Arginino)succinate + H+ + Diphosphate  (cytosol)
   Genes: argG
   Rhea 10933, 10935; KEGG R01954; MetaNetX MNXR138060

34. Argininosuccinate lyase (ARGSL), EC 4.3.2.1
   N(omega)-(L-Arginino)succinate ⇌ L-Arginine + Fumarate  (cytosol)
   Genes: argH
   Rhea 24021, 24020; KEGG R01086; MetaNetX MNXR138059

35. Arginine decarboxylase (ARGDC), EC 4.1.1.19
   L-Arginine + H+ → Agmatine + CO2  (cytosol)
   Genes: adiA
   Rhea 17641, 17642; KEGG R00566; MetaNetX MNXR95940

36. Agmatinase (AGMT), EC 3.5.3.11
   Agmatine + H2O → Putrescine + Urea  (cytosol)
   Genes: speB
   Rhea 13929, 13931; KEGG R01157; MetaNetX MNXR95554

37. Arginine succinyltransferase (AST), EC 2.3.1.109
   L-Arginine + Succinyl-CoA → CoA + H+ + N2-Succinyl-L-arginine  (cytosol)
   Genes: astA
   Rhea 15185, 15187; KEGG R00832; MetaNetX MNXR96115

38. Succinylarginine dihydrolase (SADH), EC 3.5.3.23
   2 H2O + 2 H+ + N2-Succinyl-L-arginine → CO2 + 2 Ammonium + N2-Succinyl-L-ornithine  (cytosol)
   Genes: astB
   Rhea 19534, 19535; KEGG R04189; MetaNetX MNXR104239

39. Aminopeptidase (pro-gly) (AMPTASEPG)
   H2O + L-Prolinylglycine → Glycine + L-Proline  (cytosol)
   Genes: pepA or pepD or pepB or pepN
   Rhea 28802, 28799; MetaNetX MNXR95829

40. Carbamoyl-phosphate synthase (glutamine-hydrolysing) (CBPS), EC 6.3.5.5
   2 ATP + L-Glutamine + H2O + Bicarbonate → 2 ADP + Carbamoyl phosphate + L-Glutamate + 2 H+ + Phosphate  (cytosol)
   Genes: carA and carB
   Rhea 18635, 18633; KEGG R00575; MetaNetX MNXR96485

41. Arginine decarboxylase (ARGDCpp), EC 4.1.1.19
   L-Arginine + H+ → Agmatine + CO2  (periplasm)
   Genes: speA
   Rhea 17641, 17642; KEGG R00566; MetaNetX MNXR95940